Category: PHOSPHOLIPASE
Organism: Homo sapiens
Source: DGIdb, category

Members (16):
ABHD12, ABHD16A, ABHD16B, ABHD6, DDHD1, LIPC, LIPG, LIPH, LIPI, LPL, LYPLA1, PITPNM3, PLA2G10, PLBD1, PLBD2, PNLIPRP2